Curated chemical-gene interactions, Comparative Toxicogenomics Database
Organism: Homo sapiens

The compound results in decreased activity of protein:
- REN (PMID 19060406)

The compound results in decreased expression of mRNA:
- ST3GAL4 (PMID 15661230)

Compound: soyasaponin I (MeSH C056684)
